OptFlux repository model iOD907: Pantothenate and CoA biosynthesis
Organism: Kluyveromyces lactis NRRL Y-1140
10 reactions and 8 genes.

1. R03018 C3 (ATP+Pantothenate=>ADP+D-4'-Phosphopantothenate), EC 2.7.1.33
   C00864 Pantothenate + C00002 ATP => C03492 D-4'-Phosphopantothenate + C00008 ADP  (cytoplasmic)
   Genes: CAB1_KLULA_KLLA0C00869g

2. R04230 C3 (ATP+D-4'-Phosphopantothenate+L-Cysteine=>AMP+Diphosphate+(R)-4'-Phosphopantothenoyl-L-cysteine), EC 6.3.2.5
   C00002 ATP + C00097 L-Cysteine + C03492 D-4'-Phosphopantothenate => C00013 Diphosphate + C00020 AMP + C04352 (R)-4'-Phosphopantothenoyl-L-cysteine  (cytoplasmic)
   Genes: CAB2_KLULA_KLLA0E08757g

3. R03269 C3 ((R)-4'-Phosphopantothenoyl-L-cysteine=>Pantetheine4'-phosphate+CO2), EC 4.1.1.36
   C04352 (R)-4'-Phosphopantothenoyl-L-cysteine => C00011 CO2 + C01134_Pantetheine 4'-phosphate_C11H23N2O7PS  (cytoplasmic)
   Genes: CAB3_KLLA0E18349g

4. R03035 C3 (ATP+Pantetheine4'-phosphate=>Diphosphate+Dephospho-CoA), EC 2.7.7.3
   C01134_Pantetheine 4'-phosphate_C11H23N2O7PS + C00002 ATP => C00882 Dephospho-CoA + C00013 Diphosphate  (cytoplasmic)
   Genes: CAB4_KLLA0C14003g

5. R00130 C3 (ATP+Dephospho-CoA=>ADP+CoA), EC 2.7.1.24
   C00002 ATP + C00882 Dephospho-CoA => C00010 CoA + C00008 ADP  (cytoplasmic)
   Genes: CAB5_KLULA_KLLA0D18711g

6. R01625 C3 (CoA+Apo-[acyl-carrier-protein]=>Adenosine3',5'-bisphosphate+Acyl-carrierprotein), EC 2.7.8.7
   C00010 CoA + C03688_Apo-[acyl-carrier-protein] => C00054_Adenosine 3',5'-bisphosphate_C10H15N5O10P2 + C00229_Acyl-carrier protein_HSR  (cytoplasmic)

7. R03036 C3 (Dephospho-CoA+H2O=>Pantetheine4'-phosphate+AMP), EC 3.6.1.9
   C00001 H2O + C00882 Dephospho-CoA => C00020 AMP + C01134_Pantetheine 4'-phosphate_C11H23N2O7PS  (cytoplasmic)
   Genes: NPP1_KLULA_KLLA0A11374g

8. R04231 C3 (CTP+D-4'-Phosphopantothenate+L-Cysteine=>CMP+Diphosphate+(R)-4'-Phosphopantothenoyl-L-cysteine), EC 6.3.2.5
   C00063 CTP + C00097 L-Cysteine + C03492 D-4'-Phosphopantothenate => C00013 Diphosphate + C00055 CMP + C04352 (R)-4'-Phosphopantothenoyl-L-cysteine  (cytoplasmic)
   Genes: CAB2_KLULA_KLLA0E08757g

9. R02472 C3 ((R)-Pantoate+NADP+<=>2-Dehydropantoate+NADPH+H+), EC 1.1.1.169
   C00522 (R)-Pantoate + C00006 NADP+ <=> C00966 2-Dehydropantoate + C00005 NADPH + C00080 H+  (cytoplasmic)
   Genes: PAN5_KLULA_KLLA0C14674g

10. R01226 C4 (5,10-Methylenetetrahydrofolate+3-Methyl-2-oxobutanoicacid+H2O=>Tetrahydrofolate+2-Dehydropantoate), EC 2.1.2.11
   C00001 H2O + C00143 5,10-Methylenetetrahydrofolate + C00141_3-Methyl-2-oxobutanoic acid_C5H8O3 => C00966 2-Dehydropantoate + C00101 Tetrahydrofolate  (mitochondrial)
   Genes: ECM31_KLULA_KLLA0E24399g